GMPS: pathway-derived functional interactions
Reactome functional interaction network. Organism: Homo sapiens.

- GMPS is acted on by [expression control] HDAC2.